MNXR156368: Transport 3-Methoxy-4-Hydroxymandelate, Extracellular

Reaction: vanillylmandelic acid (MNXM1371258) [side 1] = vanillylmandelic acid (MNXM1371258) [side 2]
Mass and charge balanced. Transport between compartments.
Compounds:
- vanillylmandelic acid (MNXM1371258; chebi:20106), C9H10O5, charge 0, SMILES COC1=C(O)C=CC(C(O)C(=O)O)=C1

The same reaction in each source database:
- BiGG 3MOX4HOXMte (Transport 3-Methoxy-4-Hydroxymandelate, Extracellular): 3-Methoxy-4-hydroxymandelate [extracellular] = 3-Methoxy-4-hydroxymandelate [cytosol]
- BiGG EX_3mox4hoxm_e (Exchange of 3-Methoxy-4-Hydroxymandelate): 3-Methoxy-4-hydroxymandelate [model boundary] = 3-Methoxy-4-hydroxymandelate [extracellular]
